Regulon: yodB regulon
Organism: Bacillus subtilis 168
Source: SubtiWiki
MarR/DUF24 family transcription repressor
Function: regulation of quinone and diamide detoxification
Locus: BSU_19540

Repressed targets (5):
Operon catD-catE
  - catD (BSU_08230), unknown
  - catE (BSU_08240), catechol 2,3-dioxygenase
- yodB (BSU_19540), MarR/DUF24 family transcription repressor
- azoR1 (BSU_19230), azoreductase
- nox (BSU_19550), NADH oxidase
